SEED subsystem: Folate Biosynthesis

Functional roles, each with the reactions it catalyses.

GTP cyclohydrolase I (EC 3.5.4.16) type 1
  H2O + GTP => Formate + H+ + 7,8-Dihydroneopterin 3'-triphosphate (rxn00299)
  H2O + GTP <=> Formamidopyrimidine nucleoside triphosphate (rxn00302)
  2,5-Diamino-6-(5'-triphosphoryl-3',4'-trihydroxy-2'-oxopentyl)- amino-4-oxopyrimidine => H2O + 7,8-Dihydroneopterin 3'-triphosphate (rxn03174)
  H2O + Formamidopyrimidine nucleoside triphosphate <=> Formate + H+ + 2,5-Diaminopyrimidine nucleoside triphosphate (rxn03419)
  2,5-Diaminopyrimidine nucleoside triphosphate <=> 2,5-Diamino-6-(5'-triphosphoryl-3',4'-trihydroxy-2'-oxopentyl)- amino-4-oxopyrimidine (rxn03421)
GTP cyclohydrolase I (EC 3.5.4.16) type 2
  H2O + GTP => Formate + H+ + 7,8-Dihydroneopterin 3'-triphosphate (rxn00299)
  H2O + GTP <=> Formamidopyrimidine nucleoside triphosphate (rxn00302)
  2,5-Diamino-6-(5'-triphosphoryl-3',4'-trihydroxy-2'-oxopentyl)- amino-4-oxopyrimidine => H2O + 7,8-Dihydroneopterin 3'-triphosphate (rxn03174)
  H2O + Formamidopyrimidine nucleoside triphosphate <=> Formate + H+ + 2,5-Diaminopyrimidine nucleoside triphosphate (rxn03419)
  2,5-Diaminopyrimidine nucleoside triphosphate <=> 2,5-Diamino-6-(5'-triphosphoryl-3',4'-trihydroxy-2'-oxopentyl)- amino-4-oxopyrimidine (rxn03421)
6-pyruvoyl tetrahydrobiopterin synthase (EC 4.2.3.12)
  7,8-Dihydroneopterin 3'-triphosphate <=> Triphosphate + 6-Pyruvoyltetrahydropterin (rxn02986)
Putative DHNTP pyrophosphatase
  3 H2O + 7,8-Dihydroneopterin 3'-triphosphate => 3 Phosphate + 2 H+ + Dihydroneopterin (rxn03167)
Dihydroneopterin aldolase (EC 4.1.2.25)
  Dihydroneopterin <=> Glycolaldehyde + 6-hydroxymethyl dihydropterin (rxn02504)
Dihydropteroate synthase (EC 2.5.1.15)
  ABEE + 6-hydroxymethyl dihydropterin <=> H2O + Dihydropteroate (rxn02200)
  ABEE + 2-Amino-4-hydroxy-6-hydroxymethyl-7-8-dihydropteridinediphosphate => PPi + Dihydropteroate (rxn02201)
Dihydrofolate synthase (EC 6.3.2.12)
  ATP + L-Glutamate + Tetrahydrofolate <=> ADP + Phosphate + H+ + THF-L-glutamate (rxn00689)
  ATP + L-Glutamate + 10-Formyltetrahydrofolate <=> ADP + Phosphate + H+ + 10-Formyl-THF-L-glutamate (rxn01210)
  ATP + L-Glutamate + Dihydropteroate <=> ADP + Phosphate + H+ + Dihydrofolate (rxn01603)
Folylpolyglutamate synthase (EC 6.3.2.17)
  ATP + L-Glutamate + Tetrahydrofolate <=> ADP + Phosphate + H+ + THF-L-glutamate (rxn00689)
  ATP + L-Glutamate + 10-Formyltetrahydrofolate <=> ADP + Phosphate + H+ + 10-Formyl-THF-L-glutamate (rxn01210)
  ATP + L-Glutamate + Dihydropteroate <=> ADP + Phosphate + H+ + Dihydrofolate (rxn01603)
Alternative dihydrofolate reductase 2
  NADP + Tetrahydrofolate <=> NADPH + H+ + Dihydrofolate (rxn00686)
  NADP + Dihydrofolate <=> NADPH + H+ + Folate (rxn01602)
Dihydrofolate reductase (EC 1.5.1.3)
  NADP + Tetrahydrofolate <=> NADPH + H+ + Dihydrofolate (rxn00686)
  NADP + Dihydrofolate <=> NADPH + H+ + Folate (rxn01602)
FolM Alternative dihydrofolate reductase 1
  NADP + Tetrahydrofolate <=> NADPH + H+ + Dihydrofolate (rxn00686)
  NADP + Dihydrofolate <=> NADPH + H+ + Folate (rxn01602)
Serine hydroxymethyltransferase (EC 2.1.2.1)
  H2O + Glycine + 5-10-Methylenetetrahydrofolate <=> L-Serine + Tetrahydrofolate (rxn00692)
Methylenetetrahydrofolate dehydrogenase (NADP+) (EC 1.5.1.5)
  NADP + 5-10-Methylenetetrahydrofolate <=> NADPH + 5-10-Methenyltetrahydrofolate (rxn00907)
  H2O + 5-10-Methenyltetrahydrofolate <=> H+ + 10-Formyltetrahydrofolate (rxn01211)
Formate--tetrahydrofolate ligase (EC 6.3.4.3)
  ATP + Formate + Tetrahydrofolate <=> ADP + Phosphate + 10-Formyltetrahydrofolate (rxn00690)
  H2O + 5-10-Methenyltetrahydrofolate <=> H+ + 10-Formyltetrahydrofolate (rxn01211)
Thymidine kinase (EC 2.7.1.21)
  ATP + Thymidine <=> ADP + H+ + dTMP (rxn01143)
  ATP + Deoxyuridine <=> ADP + H+ + dUMP (rxn01518)
Para-aminobenzoate synthase, amidotransferase component (EC 2.6.1.85)
  L-Glutamine + Chorismate <=> L-Glutamate + ADC (rxn01257)
Para-aminobenzoate synthase, aminase component (EC 2.6.1.85)
  L-Glutamine + Chorismate <=> L-Glutamate + ADC (rxn01257)
Alternative Folylglutamate Synthase
  ATP + L-Glutamate + Tetrahydrofolate <=> ADP + Phosphate + H+ + THF-L-glutamate (rxn00689)
Transaldolase (EC 2.2.1.2)
  Glyceraldehyde3-phosphate + Sedoheptulose7-phosphate <=> D-fructose-6-phosphate + D-Erythrose4-phosphate (rxn01333)
5-formyltetrahydrofolate cyclo-ligase (EC 6.3.3.2)
  ATP + 5-Formyltetrahydrofolate => ADP + Phosphate + 5-10-Methenyltetrahydrofolate (rxn01653)
Methionyl-tRNA formyltransferase (EC 2.1.2.9)
  (nothing) <=> Protein biosynthesis (rxn13782)
Thymidylate synthase (EC 2.1.1.45)
  5-10-Methylenetetrahydrofolate + dUMP => dTMP + Dihydrofolate (rxn01520)
5-nucleotidase SurE (EC 3.1.3.5)
  H2O + dUMP => Phosphate + Deoxyuridine (rxn01521)
2-amino-4-hydroxy-6-hydroxymethyldihydropteridine pyrophosphokinase (EC 2.7.6.3)
  ATP + 6-hydroxymethyl dihydropterin <=> AMP + H+ + 2-Amino-4-hydroxy-6-hydroxymethyl-7-8-dihydropteridinediphosphate (rxn02503)
Dihydroneopterin triphosphate pyrophosphohydolase
  H2O + Dihydroneopterin phosphate => Phosphate + Dihydroneopterin (rxn03168)
  H2O + 7,8-Dihydroneopterin 3'-triphosphate => PPi + H+ + Dihydroneopterin phosphate (rxn03173)
Dihydroneopterin triphosphate pyrophosphohydolase type 2
  H2O + 7,8-Dihydroneopterin 3'-triphosphate => PPi + H+ + Dihydroneopterin phosphate (rxn03173)
Aminodeoxychorismate lyase (EC 4.1.3.38)
  ADC => Pyruvate + H+ + ABEE (rxn03841)

Class: Cofactors, Vitamins, Prosthetic Groups, Pigments > Folate and pterines